angiogenesis and hemostatis enabled by f3a (D.rerio)
Organism: Danio rerio
Type: Gene Ontology causal activity model

Activities:
1. activity of f3a [PMID 35386206]
   is causally upstream of or within sprouting angiogenesis [PMID 35386206]

2. activity of f3a [PMID 35386206]
   is causally upstream of or within hemostasis [PMID 35386206]

Gene products: f3a